Pde4d: innate immunity interactions
Curated in InnateDB. Organism: Mus musculus.

Tal1 interacts with Pde4d (physical association; Pde4d dna). chromatin immunoprecipitation assay, hematopoietic progenitor cell, hematopoietic cell line, PMID 19346495